Pilot solid-phase synthetic pathway using BAL-based aldimine resins to yield proline amide and homologues
Solid-Phase Synthesis of Amine/Carboxyl Substituted Prolines and Proline Homologues: Scope and Limitations. Ziniu Zhou, et al. Molecules. 2016 Mar;21(3):350. PMC6273503, SF3

Automatic matches of the figure's words to Homo sapiens gene names (unchecked): REST, AR, NPTXR, ATP6AP1, SLC25A10, F3
